MNXR155431: Transport of CysCys, Extracellular

Reaction: PMF [side 1] + Cystyl-Cysteine [side 1] = PMF [side 2] + Cystyl-Cysteine [side 2]
Mass and charge balanced. Transport between compartments.
Compounds:
- PMF (MNXM01; mnx:PMF), H, charge 1, SMILES [H+]
- Cystyl-Cysteine (MNXM744677; biggM:cyscys), C6H12N2O3S2, charge 0, SMILES N[C@H](CS)C(=O)N[C@@H](CS)C(=O)O

The same reaction in each source database:
- BiGG CYSCYSt (Transport of CysCys, Extracellular): H+ [cytosol] + Cystyl-Cysteine [cytosol] = H+ [extracellular] + Cystyl-Cysteine [extracellular]
- VMH CYSCYSt: h [extracellular] + Cystyl-Cysteine [extracellular] => h [cytosol] + Cystyl-Cysteine [cytosol]
